xylR regulon
Bacillus subtilis 168, CoryneRegNet 7

Regulator gene: BSU_17590, transcriptional regulator

Targets (2):
Operon starting at BSU_17600
  - xylA (BSU_17600), xylose isomerase: site AAAATAAGTTAGTTTGTTTAAACAACAAACTAATAGGTGA, experimental (DBTBS), PMID 2454911, 2544559, 1588910, 7966270, 7559331
- xynP (BSU_17570), H+-xyloside symporter: site GTCAAGTTAGTTTGTTTGATCAACAAACTAATGAAATG, experimental (DBTBS), PMID 2544559, 9973552
